Organism: Caenorhabditis elegans

Components:
kbp-5 (UniProt O44956)
knl-1 (Outer kinetochore KNL1 complex subunit knl-1, UniProt P34278)

Evidence: biological system reconstruction evidence based on inference from background scientific knowledge used in manual assertion (ECO:0005547)
References: PMID 23979716

Complex: Knl1-Zwint1 complex
Complex Portal accession: CPX-812
Also called: Blinkin complex

Recruits the Rzz (CPX-810) and mad-1/mad-2 (CPX-402) complexes to the outer kinetochore to allow for the formation of stable microtubule and kinetochore attachments during chromosome segregation.

Gene Ontology: regulation of attachment of spindle microtubules to kinetochore (GO:0051988); kinetochore (GO:0000776)